EC 3.2.1.21, beta-glucosidase (SABIO-RK enzyme)
Other names: beta-D-glucosidase; beta-D-glucoside glucohydrolase; gentiobiase; cellobiase; emulsin; elaterase; aryl-beta-glucosidase; beta-glucoside glucohydrolase; arbutinase; amygdalinase; p-nitrophenyl beta-glucosidase; primeverosidase; amygdalase; linamarase; salicilinase; beta-1,6-glucosidase
Class: Hydrolases > Glycosidases > Hydrolysing O-glycosyl compounds

Reactions measured:
- H2O + Cellobiose <-> 2 beta-D-Glucose
- H2O + Cellotriose <-> D-Glucose + Cellobiose
- H2O + Cellulose <-> beta-D-Glucose + Cellulose
- H2O + D-Glucoside <-> alpha-D-Glucose + ROH
- H2O + Galactosylceramide <-> beta-D-Galactose + N-Acylsphingosine
- H2O + Cellopentaose <-> D-Glucose + Cellotetraose
- H2O + Cyanoglycoside <-> Glucose + Cyanohydrin
- H2O + cis-beta-D-Glucosyl-2-hydroxycinnamate <-> D-Glucose + cis-2-Hydroxy cinnamate
- H2O + beta-Methyl-D-glucopyranoside <-> Methanol + beta-D-Glucose
- H2O + 4-Methylumbelliferyl-beta-D-xylopyranoside <-> beta-D-Xylose + 4-Methylumbelliferone
- H2O + p-Nitrophenyl-beta-D-xylopyranoside <-> beta-D-Xylose + p-Nitrophenol
- H2O + p-Nitrophenyl-beta-D-galactoside <-> beta-D-Galactose + p-Nitrophenol
- H2O + o-Nitrophenyl-beta-D-glucopyranoside <-> beta-D-Glucose + o-Nitrophenol
- H2O + p-Nitrophenyl-beta-D-glucoside <-> beta-D-Glucose + p-Nitrophenol
- H2O + p-Nitrophenyl-beta-D-fucopyranoside <-> beta-D-Fucose + p-Nitrophenol
- H2O + 4-Nitrophenyl-alpha-L-arabinopyranoside <-> alpha-L-Arabinose + p-Nitrophenol
- H2O + 2-O-beta-D-Glucopyranosyl-beta-D-glucopyranose <-> 2 beta-D-Glucose
- H2O + p-Nitrophenyl-beta-D-fucoside <-> beta-D-Fucose + p-Nitrophenol
- H2O + Gentiobiose <-> 2 beta-D-Glucose
- H2O + Laminaribiose <-> 2 beta-D-Glucose
- H2O + Laminaritriose <-> beta-D-Glucose + Laminaribiose
- H2O + N-Octyl-beta-D-glucoside <-> beta-D-Glucose + Octanol
- H2O + N-Heptyl-beta-D-glucoside <-> beta-D-Glucose + Heptanol
- H2O + p-Nitrophenyl-beta-D-mannopyranoside <-> beta-D-Mannose + p-Nitrophenol
- H2O + 4-Methylumbelliferyl-beta-D-glucoside <-> beta-D-Glucose + 4-Methylumbelliferone
- H2O + 4-Methylumbelliferyl-beta-D-galactoside <-> beta-D-Galactose + 4-Methylumbelliferone
- H2O + C6-4-Nitrobenzo-2-oxa-1,3-diazole-glucosylceramide <-> Unknown + beta-D-Glucose
- H2O + C6-4-Nitrobenzo-2-oxa-1,3-diazole-galactosylceramide <-> Unknown + beta-D-Galactose
- H2O + Glucosylceramide <-> beta-D-Glucose + N-Acylsphingosine
- H2O + 4-Methylumbelliferyl-beta-D-fucopyranoside <-> beta-D-Fucose + 4-Methylumbelliferone
- H2O + 4-Methylumbelliferyl-alpha-L-arabinopyranoside <-> alpha-L-Arabinose + 4-Methylumbelliferone
- H2O + Estrone-3-beta-D-glucose <-> beta-D-Glucose + Estrone
- H2O + p-Nitrophenyl-beta-L-arabinopyranoside <-> beta-L-Arabinose + p-Nitrophenol
- H2O + Quercetin 4-O-beta-D-glucoside <-> beta-D-Glucose + Quercetin
- H2O + Quercetin 7-O-beta-D-glucoside <-> beta-D-Glucose + Quercetin
- H2O + 7-O-beta-D-Glucosyl-5,7,4'-trihydroxyflavone <-> beta-D-Glucose + Apigenin
- H2O + Naringenin 7-O-beta-D-glucoside <-> beta-D-Glucose + Naringenin
- H2O + Eriodictyol 7-O-beta-D-glucoside <-> beta-D-Glucose + Eriodictyol
- H2O + Genistein 7-O-beta-D-glucoside <-> beta-D-Glucose + Genistein
- H2O + Daidzin <-> beta-D-Glucose + Daidzein
- H2O + Daidzein 7-malonyl-beta-D-glucopyranoside <-> beta-D-Glucose + Daidzein-7-malonide
- H2O + Quercetin-3,4'-diglucoside <-> beta-D-Glucose + Quercetin
- H2O + Luteolin 4-O-beta-D-glucoside <-> beta-D-Glucose + Luteolin
- H2O + Luteolin 7-O-beta-D-glucoside <-> beta-D-Glucose + Luteolin
- H2O + Coniferin <-> D-Glucose + Coniferyl alcohol
- H2O + Syringin <-> D-Glucose + Sinapyl alcohol
- H2O + 4-Hydroxycinnamyl alcohol 4-D-glucoside <-> D-Glucose + 4-Coumaryl alcohol
- D-Glucose + (R)-Prunasin <-> H2O + (R)-Amygdalin
- H2O + Phenyl beta-D-glucoside <-> beta-D-Glucose + Phenol
- H2O + Arbutin <-> beta-D-Glucose + Hydroquinone
- H2O + Salicin <-> D-Glucose + Salicyl alcohol
- H2O + Cellotetraose <-> D-Glucose + Cellotriose
- H2O + Cellohexaose <-> D-Glucose + Cellopentaose
- H2O + Dhurrin <-> beta-D-Glucose + (S)-4-Hydroxymandelonitrile
- H2O + Cellobiose <-> 2 D-Glucose
- H2O + p-Nitrophenyl-beta-D-mannoside <-> beta-D-Mannose + p-Nitrophenol
- H2O + 4-Nitrophenyl-beta-cellobioside <-> beta-Cellobiose + p-Nitrophenol
- H2O + (R)-Prunasin <-> D-Glucose + Mandelonitrile
- H2O + Dhurrin <-> D-Glucose + 4-Hydroxymandelonitrile
- H2O + Torvoside A <-> Unknown + D-Glucose
- H2O + 5'-O-beta-D-Glucosylpyridoxine <-> D-Glucose + Pyridoxine
- H2O + p-Nitrophenyl-alpha-D-glucoside <-> alpha-D-Glucose + p-Nitrophenol
- H2O + HBOA glucoside <-> beta-D-Glucose + HBOA
- H2O + HMBOA glucoside <-> beta-D-Glucose + HMBOA
- H2O + Esculin <-> beta-D-Glucose + Esculetin
- H2O + Formononetin glucoside <-> beta-D-Glucose + Formononetin
- H2O + GLLG <-> hydrolyzed GLLG
- H2O + GXXG <-> hydrolyzed GXXG